Reaction: (2R,3E)-phycocyanobilin + an apo-[phycoerythrocyanin beta-subunit] = a [phycoerythrocyanin beta-subunit]-Cys155-phycocyanobilin
Mass and charge balanced.
Compounds:
- (2R,3E)-phycocyanobilin (MNXM1100591; metacycM:CPD-17222), C33H36N4O6, charge -2, SMILES C/C=C1C(=C/C2=C(C)C(CCC(=O)[O-])=C(/C=C3\N=C(/C=C4\NC(=O)C(CC)=C4C)C(C)=C3CCC(=O)[O-])N2)/NC(=O)[C@@H]/1C
- an apo-[phycoerythrocyanin beta-subunit] (MNXM148062; metacycM:Apo-beta-Phycoerythrocyanins), C3H5NOS*2, charge 0, SMILES [*]N[C@@H](CS)C([*])=O
- a [phycoerythrocyanin beta-subunit]-Cys155-phycocyanobilin (MNXM148762; metacycM:Beta-Phycoerythrocyanins-PCB155), C36H41N5O7S*2, charge -2, SMILES [*]N[C@@H](CSC(C)C1/C(=C/C2=C(C)C(CCC(=O)[O-])=C(/C=C3\N=C(/C=C4\NC(=O)C(CC)=C4C)C(C)=C3CCC(=O)[O-])N2)NC(=O)[C@@H]1C)C([*])=O

The same reaction in each source database:
- MetaCyc: a [phycoerythrocyanin beta-subunit]-Cys155-phycocyanobilin <= an apo-[phycoerythrocyanin beta-subunit] + (2R,3E)-phycocyanobilin

Names: phycobiliprotein beta-cysteine-155 phycobilin lyase
EC numbers: 4.4.1.30 (phycobiliprotein beta-cysteine-155 phycobilin lyase)
Source identifiers: MetaCyc RXN-15994
MetaNetX MNXR119764
